Reaction catalysed:
- 4 L-ascorbate + O2 = 4 monodehydro-L-ascorbate radical + 2 H2O
Rhea reactions: 4 L-ascorbate + O2 = 4 monodehydro-L-ascorbate radical + 2 H2O (RHEA:30243)
Cofactors recorded on its proteins: Cu cation (11)
Pathways recorded on its proteins:
- Cofactor degradation; L-ascorbate degradation (2)

Swiss-Prot proteins (11 in 11 organisms):
- Anopheles gambiae (African malaria mosquito): Mco1 (Q7PS90)
- Arabidopsis thaliana (Mouse-ear cress): AAO (Q8LPL3)
- Brassica rapa subsp. pekinensis (Chinese cabbage) (Brassica pekinensis): AO (M4DUF2)
- Cucumis sativus (Cucumber): P14133
- Cucurbita maxima (Pumpkin) (Winter squash): AAO (P24792)
- Cucurbita pepo var. melopepo (Zucchini): P37064
- Drosophila melanogaster (Fruit fly): Mco1 (Q9VLC3)
- Helicoverpa armigera (Cotton bollworm) (Heliothis armigera): Mco1 (A0A0F7LJ96)
- Manduca sexta (Tobacco hawkmoth) (Tobacco hornworm): Mco1 (Q8I8Y1)
- Nicotiana tabacum (Common tobacco): AAO (Q40588)
- Tribolium castaneum (Red flour beetle): Mco1 (Q49I37)

This is EC 1.10.3.3, L-ascorbate oxidase.
Other names: ascorbase
Class: Oxidoreductases (EC 1.-.-.-) > Acting on diphenols and related substances as donors (EC 1.10.-.-) > With oxygen as acceptor (EC 1.10.3.-)
